Epithelial plasticity and impact of particulate matter (PM): Exposure to PM in short term, leads to inhibition of Notch1 by stimulating STAT3 and aryl hydrocarbon receptor (AhR) activation in basal epithelial cells
Impact of particulate air pollution on airway injury and epithelial plasticity; underlying mechanisms. Özgecan Kayalar, et al. Front Immunol. 2024;15(NA). PMC10957538, F2

Epithelial plasticity and impact of particulate matter (PM): Exposure to PM in short term, leads to inhibition of Notch1 by stimulating STAT3 and aryl hydrocarbon receptor (AhR) activation in basal epithelial cells. Decreased Notch1 activation leads to differentiation of progenitor/stem cells into ciliated cells. Conversely, longer PM exposure results in increased expression and activation of Notch1/2/3, which induce basal progenitor cells to differentiate into secretory and mucus-producing cells. In areas where there are fewer basal cells, Notch activation stimulates SCG1A1+ club cells to differentiate to goblet cells. Smaller PM ( ≤2.5µM) reaching the alveoli stimulates the proliferation of alveolar type (AT) 2 cells, and induces the differentiation of these cells to myofibroblasts, while preventing their differentiation into AT1 cells. In case of chronic exposure, PM activates the TGF-β-NFκB and Wnt/B-catenin pathways. These pathways activate the Twist, Snail, and Zeb transcription factor module, initiating a process called dysregulated epithelial-mesenchymal transition (EMT). During EMT, there are noticeable changes in apical-basal polarity, migration of epithelial cells from the epithelial sheet, increases in the expression of MMP-2, 8, and 9. E-cadherin, occludin, claudin and zonula ocludens-1 show a decreasing pattern of change, while mesenchymal cell markers such as N-cadherin, Vimentin, and α-SMA increase

Text mining of the figure suggests these Homo sapiens genes: SCGB1A1, STAT3, SACS, AHR, BRD4, ZEB2, ZEB1, ARNT, CDH2, CDH1
